Peptidoglycan recycling in Sulfurimonas denitrificans (strain ATCC 33889 / DSM 1251) (Thiomicrospira denitrificans (strain ATCC 33889 / DSM 1251))

Class: Cell wall biogenesis

Member: Anhydro-N-acetylmuramic acid kinase, gene anmK (Suden_2071), UniProt Q30NT6, EC 2.7.1.170
  1,6-anhydro-N-acetyl-beta-muramate + ATP + H2O = N-acetyl-D-muramate 6-phosphate + ADP + H(+) [RHEA:24952]
  Function: Catalyzes the specific phosphorylation of 1,6-anhydro-N-acetylmuramic acid (anhMurNAc) with the simultaneous cleavage of the 1,6-anhydro ring, generating MurNAc-6-P. Is required for the utilization of anhMurNAc either imported from the medium or derived from its own cell wall murein, and thus plays a role in cell wall recycling.
  Evidence for the pathway: by sequence model
